L-arginine biosynthesis in Prochlorococcus marinus (strain NATL1A)

Class: Amino-acid biosynthesis

Sub-pathway: L-arginine from L-ornithine and carbamoyl phosphate
Step 2 of 3: Argininosuccinate synthase, gene argG (NATL1_21901), UniProt A2C5I6, EC 6.3.4.5
  L-citrulline + L-aspartate + ATP = 2-(N(omega)-L-arginino)succinate + AMP + diphosphate + H(+) [RHEA:10932]
  Location: Cytoplasm
  Evidence for the pathway: by sequence model
Step 3 of 3: Argininosuccinate lyase, gene argH (NATL1_00111), UniProt A2BZB5, EC 4.3.2.1
  2-(N(omega)-L-arginino)succinate = fumarate + L-arginine [RHEA:24020]
  Location: Cytoplasm
  Evidence for the pathway: by sequence model

Sub-pathway: N(2)-acetyl-L-ornithine from L-glutamate
Step 2 of 4: Acetylglutamate kinase, gene argB (NATL1_05571), UniProt A2C0V9, EC 2.7.2.8
  N-acetyl-L-glutamate + ATP = N-acetyl-L-glutamyl 5-phosphate + ADP [RHEA:14629]
  Location: Cytoplasm
  Function: Catalyzes the ATP-dependent phosphorylation of N-acetyl-L-glutamate.
  Evidence for the pathway: by sequence model
Step 3 of 4: N-acetyl-gamma-glutamyl-phosphate reductase, gene argC (NATL1_09911), UniProt A2C239, EC 1.2.1.38
  N-acetyl-L-glutamate 5-semialdehyde + phosphate + NADP(+) = N-acetyl-L-glutamyl 5-phosphate + NADPH + H(+) [RHEA:21588]
  Location: Cytoplasm
  Evidence for the pathway: by sequence model
